microRNA: hsa-miR-5004-5p
Species: Homo sapiens
Database: miRTarBase
Content: experimentally tested microRNA to target interactions; genes are those of the organism named

Weak evidence from HITS-CLIP, PMID 19536157 (2):
TNS1, ZCCHC14

Weak evidence from HITS-CLIP, PMID 23313552 (2):
ADNP2, ZNF101

Weak evidence from HITS-CLIP, PMID 23824327 (4):
GALNT10 ERCC6L2 SOCS7 C8orf82

Weak evidence from HITS-CLIP, PMID 28735896 (2):
- ETV3 (ETS variant transcription factor 3)
- SLIT1 (slit guidance ligand 1)

Weak evidence from PAR-CLIP, PMID 20371350 (5):
COX6B1, HIPK1, SCML2, SLC27A1, THRA

Weak evidence from PAR-CLIP, PMID 21572407 (2):
- EIF1AX (eukaryotic translation initiation factor 1A X-linked)
- SCD (stearoyl-CoA desaturase)

Weak evidence from PAR-CLIP, PMID 22012620 (1):
FANCA

Weak evidence from PAR-CLIP, PMID 22100165 (6):
ANXA11, CSKMT, ELP2, FEM1C, VNN1, ZNF74

Weak evidence from PAR-CLIP, PMID 22291592 (1):
AJAP1

Weak evidence from PAR-CLIP, PMID 23446348 (3):
HMGN2, KLHL15, SHOX2

Weak evidence from PAR-CLIP, PMID 23592263 (18):
- CDCA3 (cell division cycle associated 3)
- ZNF275 (zinc finger protein 275)
- ARHGAP39 (Rho GTPase activating protein 39)
- NECAB3 (N-terminal EF-hand calcium binding protein 3)
- PCYT1A (phosphate cytidylyltransferase 1A, choline)
- KPNA2 (karyopherin subunit alpha 2)
- CD207 (CD207 molecule)
- ZNF99 (zinc finger protein 99)
- CITED4 (Cbp/p300 interacting transactivator with ED-rich tail 4)
- METTL1 (methyltransferase 1, tRNA methylguanosine)
- LRRC20 (leucine rich repeat containing 20)
- NDUFA2 (NADH:ubiquinone oxidoreductase subunit A2)
- NOLC1 (nucleolar and coiled-body phosphoprotein 1)
- RAI1 (retinoic acid induced 1)
- RAB40C (RAB40C, member RAS oncogene family)
- ACSF2 (acyl-CoA synthetase family member 2)
- COL12A1 (collagen type XII alpha 1 chain)
- NFIC (nuclear factor I C)

Weak evidence from PAR-CLIP, PMID 24398324 (1):
- CDC50B (cell division cycle 50 P4-ATPase accessory subunit B)

Weak evidence from PAR-CLIP, PMID 26701625 (18):
ADCY9 CTDSP1 ELL ESYT1 GABRQ GTF2F1 GTPBP1 HDAC5 HGS IFFO2 LMNB2 N4BP1 NPLOC4 PALD1 PGAM5 PLEKHM1 PPP1R9B ZC3H4

Weak evidence from PAR-CLIP, PMID 27292025 (4):
INTS13 ACVRL1 RPL23A ANKFY1
